stellata-2,6,19-triene synthase
Rhea reaction RHEA:54076

Enzyme classification: EC 4.2.3.178, stellata-2,6,19-triene synthase
Equation: (2E,6E,10E,14E)-geranylfarnesyl diphosphate = stellata-2,6,19-triene + diphosphate
Left side:
- (2E,6E,10E,14E)-geranylfarnesyl diphosphate [all-trans-pentaprenyl diphosphate(3−)]: CHEBI:57907; formula C25H41O7P2, charge -3; SMILES CC(C)=CCC/C(C)=C/CC/C(C)=C/CC/C(C)=C/CC/C(C)=C/COP(=O)([O-])OP(=O)([O-])[O-]
Right side:
- stellata-2,6,19-triene: CHEBI:138048; formula C25H40, charge 0; SMILES C=C(C)[C@H]1CC[C@]2(C)[C@@H]1CC[C@]1(C)C/C=C(\C)CC/C=C(\C)CC[C@H]12
- diphosphate [diphosphate(3−)]: CHEBI:33019; formula HO7P2, charge -3; SMILES O=P([O-])([O-])OP(=O)([O-])O
Reaction SMILES (left to right): CC(C)=CCC/C(C)=C/CC/C(C)=C/CC/C(C)=C/CC/C(C)=C/COP(=O)([O-])OP(=O)([O-])[O-]>>[H][C@@]12CC/C(C)=C/CC/C(C)=C/C[C@@]1(C)CC[C@]1([H])[C@@H](C(=C)C)CC[C@@]21C.O=P([O-])([O-])OP(=O)([O-])O
Status: approved, chemically balanced.
Cross-references: MetaCyc RXN-17161; KEGG R11843

Enzymes curated in Swiss-Prot (1 proteins, 1 organisms):
- Emericella variicolor (Aspergillus stellatus): Stl-SS, Stellatatriene synthase (A0A0P0ZEM1; physiological direction left-to-right; experimental; PMID:26351860)

Literature: PMID:26351860
